MNXR169378: poly(ethylene terephthalate) hydrolase

Reaction: (ethylene terephthalate)(n) (MNXM1088808) + H2O (WATER) = (ethylene terephthalate)(n-1) (MNXM1088809) + 4-[(2-hydroxyethoxy)carbonyl]benzoate (MNXM162456)
Not balanced or not checked.
Compounds:
- (ethylene terephthalate)(n) (MNXM1088808; rheaP:12420)
- H2O (WATER; mnx:WATER), H2O, charge 0, SMILES [H]O[H]
- (ethylene terephthalate)(n-1) (MNXM1088809; rheaP:12421)
- 4-[(2-hydroxyethoxy)carbonyl]benzoate (MNXM162456; chebi:131704), C10H9O5, charge -1, SMILES O=C([O-])C1=CC=C(C(=O)OCCO)C=C1
EC numbers: 3.1.1.101 (poly(ethylene terephthalate) hydrolase)

The same reaction in each source database:
- Rhea 49528: (ethylene terephthalate)(n) + H2O = (ethylene terephthalate)(n-1) + 4-[(2-hydroxyethoxy)carbonyl]benzoate + H(+)
